Possible Mus musculus genes, matched automatically to the figure's text: sea, Lox, Mar1

Caption: Metabolic pathway of PUFAs.
Paper: The Effects of Fish Oil on Cardiovascular Diseases: Systematical Evaluation and Recent Advance. Jia Liao, et al. Front Cardiovasc Med. 2021;8:802306. PMC8767101, F1
Pathway figure: Effects of Fish Oil on Cardiovascular Diseases: Systematical Evaluation and Recent Advance
